Organisms with evidence: Arabidopsis thaliana col, Glycine max, Limnanthes douglasii, Pisum sativum, Ricinus communis, Triticum aestivum, Vigna radiata radiata
Source: MetaCyc
The source copy stores no step order; order and directions below are inferred from shared metabolites.

Reaction steps:
1. glycerone phosphate + NAD(P)H + H+ => sn-glycerol 3-phosphate + NAD(P)+ (EC 1.1.1.94)
   enzyme: glycerol-3-phosphate dehydrogenase [Clostridium acetobutylicum], encoded by gpsA (CA_C1712)
   enzyme: glycerol-3-phosphate dehydrogenase [Escherichia coli], encoded by gpsA (b3608); inhibited by sn-glycerol 3-phosphate (competitive), palmitoyl-CoA (noncompetitive), a long-chain fatty acyl-CoA; located in cytosol
   enzyme: glycerol-3-phosphate dehydrogenase [Synechocystis sp. PCC 6803], encoded by gpsA (slr1755)
2. an acyl-[acyl-carrier protein] + sn-glycerol 3-phosphate => a 1-acyl-sn-glycerol 3-phosphate + a soluble [acyl-carrier protein] (EC 2.3.1.15)
   enzyme: acyl-acp:sn-glycerol-3-phosphate 1-O-acyltransferase [Escherichia coli], encoded by plsB (b4041); located in inner membrane (sensu Gram-negative Bacteria)
   enzyme: acyl-acp:sn-glycerol-3-phosphate 1-O-acyltransferase [Arabidopsis thaliana], encoded by ATS1 (At1g32200)
   enzyme: acyl-acp:sn-glycerol-3-phosphate 1-O-acyltransferase [Homo sapiens], encoded by GPAM (Q9HCL2); located in plasma membrane (sensu Animalia), mitochondrial inner membrane, mitochondrial outer membrane, mitochondrion
3. an acyl-[acyl-carrier protein] + a 1-acyl-sn-glycerol 3-phosphate => a 1,2-diacyl-sn-glycerol 3-phosphate + a soluble [acyl-carrier protein] (EC 2.3.1.51)
   enzyme: acyl-[acp]:1-acyl-sn-glycerol-3-phosphate 2-O-acyltransferase [Escherichia coli], encoded by plsC (b3018); located in inner membrane (sensu Gram-negative Bacteria)
   enzyme: lysophosphatidate acyltransferase [Arabidopsis thaliana], encoded by ATS2 (At4g30580)
   enzyme: 1-acyl-sn-gylcerol-3-phosphate acyl transferase [Saccharomyces cerevisiae], encoded by SLC1 (YDL052C)
   enzyme: 1-acylglycerol-3-phosphate acyltransferase [Streptococcus pneumoniae], encoded by plsC (spr1465)
4. CTP + a 1,2-diacyl-sn-glycerol 3-phosphate + H+ => a CDP-diacylglycerol + diphosphate (EC 2.7.7.41)
   enzyme: phosphatidate cytidylyltransferase [Arabidopsis thaliana], encoded by VTE5 (At5g04490); located in chloroplast membrane
   enzyme: phosphatidate cytidylyltransferase, gene not recorded (protein phosphatidate cytidylyltransferase 1)
   enzyme: CTP:phosphatidate cytidyltransferase [Escherichia coli], encoded by cdsA (b0175); located in inner membrane (sensu Gram-negative Bacteria)
   enzyme: CDP-diacylglycerol synthase [Arabidopsis thaliana], encoded by AT1G62430 (At1g62430); located in membrane
   enzyme: CDP-diacylglycerol synthase, gene not recorded
   enzyme: phosphatidate cytidylyltransferase [Staphylococcus aureus], encoded by cdsA (SAV1261)
   enzyme: phosphatidate cytidylyltransferase [Homo sapiens], encoded by CDS1; located in membrane, endoplasmic reticulum
   enzyme: phosphatidate cytidylyltransferase [Homo sapiens], encoded by CDS2; located in mitochondrial inner membrane
5. a CDP-diacylglycerol + sn-glycerol 3-phosphate => CMP + 1-(3-sn-phosphatidyl)-sn-glycerol 3-phosphate + H+ (EC 2.7.8.5)
   enzyme: phosphatidylglycerolphosphate synthase, gene not recorded; cofactors: Mn2+; activated by Triton X-100
   enzyme: CDP-diacylglycerol glycerol-3-phosphate 3-phosphatidyltransferase [Arabidopsis thaliana], encoded by PGPS1 (At2g39290); cofactors: Mn2+; activated by Triton X-100; inhibited by Ca2+
   enzyme: CDP-diacylglycerol--glycerol-3-phosphate 3-phosphatidyltransferase [Staphylococcus aureus], encoded by pgsA (Q2FZ11)
   enzyme: CDP-diacylglycerol--glycerol-3-phosphate 3-phosphatidyltransferase [Homo sapiens], encoded by PGS1 (Q32NB8)
   enzyme: phosphatidylglycerolphosphate synthase [Arabidopsis thaliana], encoded by PGPS2 (At3g55030); cofactors: Mn2+; activated by Triton X-100; inhibited by Ca2+
   enzyme: CDP-diacylglycerol—glycerol-3-phosphate 3-phosphatidyltransferase [Escherichia coli], encoded by pgsA (b1912); cofactors: Mg2+; inhibited by Ca2+, a CDP-diacylglycerol, a CDP-diacylglycerol (uncompetitive), L-glyceraldehyde 3-phosphate (competitive), sn-glycerol 3-phosphate; located in inner membrane (sensu Gram-negative Bacteria)
   follows step 1
6. 1-(3-sn-phosphatidyl)-sn-glycerol 3-phosphate + H2O => an L-1-phosphatidyl-sn-glycerol + phosphate (EC 3.1.3.27)
   enzyme: phosphatidylglycerophosphatase [Staphylococcus aureus], encoded by pgpB (Q2FYL6)
   enzyme: phosphatidylglycerophosphatase [Escherichia coli], encoded by pgpB (b1278); located in inner membrane (sensu Gram-negative Bacteria), outer membrane (sensu Gram-negative Bacteria)
   enzyme: phosphatidylglycerolphosphate phosphatase, gene not recorded; cofactors: Mg2+; inhibited by Mn2+, Triton X-100
   enzyme: phosphatidylglycerophosphatase [Escherichia coli], encoded by pgpC (b2560); cofactors: Mg2+; inhibited by phosphate, Hg2+, sodium fluoride; located in inner membrane (sensu Gram-negative Bacteria)
   enzyme: phosphatidylglycerophosphatase [Escherichia coli], encoded by pgpA (b0418); cofactors: Mg2+; located in inner membrane (sensu Gram-negative Bacteria)

Genes (19): gpsA, plsB, ATS1, GPAM, plsC, ATS2, SLC1, VTE5, cdsA, AT1G62430, CDS1, CDS2, PGPS1, pgsA, PGS1, PGPS2, pgpB, pgpC, pgpA

The pathway described above is: phosphatidylglycerol biosynthesis I

Identifier: PWY4FS-7
Pathway class: Phosphatidylglycerol Biosynthesis
Sub-pathways: CDP-diacylglycerol biosynthesis II
Expected taxonomic range: Eukaryota; Bacteria
References: PMID 16774646

Summary:
The plastid envelope, like the thylakoid membrane, is predominated by glycolipids. The only phospholipid found in chloroplast thylakoids is phosphatidylglycerol, which is critical for the structural and functional integrity of the thylakoid membranes.

The acyl donors for the two acyltransferase reactions leading to the formation of a 1,2-diacyl-sn-glycerol 3-phosphate, the precursor of phosphatidylglycerol, can be either an acyl-ACP or an acyl-CoA, depending on the location of the pathway. In plants the biosynthesis of phosphatidylglycerol can occur at three subcellular locations - chloroplast, mitochondrion and ER. In the plastid phosphatidylglycerol is assembled de novo from the newly synthesized fatty acids, and acyl-ACPs are the acyl donors [PMID 16774646]. In the non-plastidic pathway (see phosphatidylglycerol biosynthesis II (non-plastidic)) acyl-CoA are used as the acyl-donor [Moore82].

In Arabidopsis, this pathway accounts for about 85% of phosphatidylglycerol in the plastid.
